DDT
Labeo, Comparative Toxicogenomics Database, MeSH D003634

DDT results in increased expression of protein:
- GPT (PMID 16334280)
